Structural diversity of the coenzyme methylofuran and identification of enzymes for the biosynthesis of its polyglutamate side chain
Structural diversity of the coenzyme methylofuran and identification of enzymes for the biosynthesis of its polyglutamate side chain. Jethro L. Hemmann, et al. J Biol Chem. 2021 Jan-Jun;296:100682. PMC8141765, F7

Proposed biosynthetic pathway for the production of MYFR in bacteria. The conversion of tyrosine to tyramine only takes place in strains that produce MYFRTyramine and thus carry the mfnA gene. Note that the types of the linkages between the glutamates are unknown; here, they are shown arbitrarily as γ-linkages. F1-PP, 5-(aminomethyl)-3-furanmethanol-pyrophosphate.
